Curated chemical-gene interactions, Comparative Toxicogenomics Database
Organism: Mus musculus

Effects on cell and tissue processes:
- the compound results in increased positive regulation of cell death, in Hepatocytes, Cells, Cultured (PMID 28089782)
- the compound results in increased positive regulation of reactive oxygen species biosynthetic process, in Hepatocytes, Cells, Cultured (PMID 28089782)

Compound: 2-anisidine (MeSH C003898)
